Feist2006_methanogenesis_OptiMethanol (BioModels BIOMD0000001098): genome-scale metabolic model of Methanosarcina barkeri
Publication: PMID 16738551

The model has 690 reactions, 628 metabolites and 0 genes. Metabolites by compartment: cytosol 558, extracellular 70.

Subsystems (reactions, genes):
- Reactions with no subsystem: 602, 0
- Transport reactions: 88, 0

Biomass reaction Mb Biomass function 70 GAM: 0.002698 2-O- 3 -hydroxy phytanyl-3-O-phytanyl-sn-glycero-l-phosphoethanolamine + 0.01012 2-O- 3 -hydroxy phytanyl-3-O-phytanyl-sn-glycerol-1-phospho-3 -sn-glycerol + 0.01349 2-O- 3 -hydroxyl phytanyl-3-O-phytanyl-sn-glycero-1-phospho-myo-inositol + 0.01147 2-O- 3 -hydroxy phytanyl-3-O-phytanyl-sn-glycero-l-phosphoserine + 5e-05 Acetyl-CoA + 0.00474 Adenosylcobalamin-HBI + 0.5621 L-Alanine + 0.001 AMP + 0.3237 L-Arginine + 0.2638 L-Asparagine + 0.2638 L-Aspartate + 70.1846 ATP + 6e-06 Coenzyme A + 0.0005 coenzyme b + 0.02056 coenzyme m + 0.1379 CTP + 0.1002 L-Cysteine + 0.03312 dATP + 0.02153 dCTP + 0.02153 dGTP + 0.000674 2 3-O-phytanyl-sn-glycero-1-phosphoethanolamine + 0.000674 2 3-di-O-phytanyl-sn-glycerol-1-phospho-3 -sn-glycerol + 0.002698 2 3-O-phytanyl-sn-glycero-1-phospho-myo-inositol + 0.001349 2 3-O-phytanyl-sn-glycero-1-phosphoserine + 0.03312 dTTP + 5e-06 coenzyme F390 adenosine + 5e-06 coenzyme F390 guanosine + 4.3e-05 coenzyme ferredoxin 420-2 oxidized + 2.6e-05 coenzyme ferredoxin 420-3 + 0.000374 coenzyme ferredoxin 420-4 + 0.000299 coenzyme ferredoxin 420-5 + 1.1e-05 coenzyme ferredoxin 420-6 + 1e-06 coenzyme ferredoxin 420-7 + 0.002 coenzyme F430 + 0.01619 glucosaminyl archaetidyl-myo-inositol + 0.288 L-Glutamine + 0.288 L-Glutamate + 0.6704 Glycine + 0.01543 glycogen + 0.2222 GTP + 70 H2O + 0.02362 tetrahydrosarcinapterin + 0.1037 L-Histidine + 0.0047 sym-Homospermidine + 0.3179 L-Isoleucine + 0.493 L-Leucine + 0.3755 L-Lysine + 0.1682 L-Methionine + 0.00215 Nicotinamide adenine dinucleotide + 5e-05 Nicotinamide adenine dinucleotide - reduced + 0.00013 Nicotinamide adenine dinucleotide phosphate + 0.0004 Nicotinamide adenine dinucleotide phosphate - reduced + 0.2027 L-Phenylalanine + 0.2419 L-Proline + 0.0262 Putrescine + 0.2361 L-Serine + 3e-06 Succinyl-CoA + 6.1e-05 5 6 7 8-Tetrahydrofolate + 0.2776 L-Threonine + 0.0622 L-Tryptophan + 0.1509 L-Tyrosine + 0.1489 UTP + 0.4631 L-Valine => 69.998 ADP + 69.9976 H+ + 70 Phosphate + 0.799 Diphosphate